Biosynthesis of blasticidin S in Streptomyces griseochromogenes

Organism: Streptomyces griseochromogenes (NCBI taxon 68214)
Biosynthetic class: other
Locus: AY196214.1
Annotation: completeness unknown, quality questionable.

Compounds
- blasticidin S: C17H26N8O5, 422.2026 Da; SMILES CN(C(N)=N)CC[C@H](N)CC(N[C@H]1C=C[C@H](N2C=CC(N)=NC2=O)O[C@@H]1C(O)=O)=O; bioactivity: antibacterial, antifungal, antiprotozoal; database ids pubchem:170012

Genes, in cluster order
- bls_orf9 (AAP03101.1): putative ATP-binding protein. predicted role: transport
- bls_orf8 (AAP03102.1): putative 2-component system sensor kinase. predicted role: regulatory
- bls_orf7 (AAP03103.1): putative 2-component system response regulator. predicted role: regulatory
- bls_orf6 (AAP03104.1): putative secreted peptidase. predicted role: biosynthetic, additional; domains PF00561
- bls_orf5 (AAP03105.1): possible hydrolase. predicted role: biosynthetic, additional; domains PF00561, Abhydrolase_6
- bls_orf4 (AAP03106.1): putative oxidoreductase
- bls_orf3 (AAP03107.1): putative transcriptional regulator. predicted role: regulatory
- bls_orf2 (AAP03108.1): hypothetical protein, pqqE family. predicted role: biosynthetic, additional; domains Fer4_12, PF04055
- bls_orf1 (AAP03109.1): putative serine/threonine protein kinase. predicted role: biosynthetic; domains Pkinase, LANC_like
- blsS (AAP03110.1): putative GMC oxidoreductase
- blsR (AAP03111.1): hypothetical protein BlsR
- blsQ (AAP03112.1): putative transcriptional regulator. predicted role: regulatory
- AAP03113.1: putative membrane protein
- blsO (AAP03114.1): putative membrane protein
- blsA (AAP03115.1): possible methyltransferase. predicted role: biosynthetic, additional
- blsB (AAP03116.1): putative carboxyesterase. predicted role: biosynthetic, additional
- blsC (AAP03117.1): putative regulatory protein
- blsD (AAP03118.1): cytosylglucuronic acid synthase
- blsE (AAP03119.1): hypothetical protein. predicted role: biosynthetic, additional; domains PF04055
- blsF (AAP03120.1): hypothetical protein
- blsG (AAP03121.1): arginine aminomutase. predicted role: biosynthetic, additional; domains PF04055
- blsH (AAP03122.1): putative cytosinine synthase. predicted role: biosynthetic, additional; domains DegT_DnrJ_EryC1
- blsI (AAP03123.1): putative ligase. predicted role: biosynthetic, additional
- blsJ (AAP03124.1): putative efflux protein. predicted role: transport
- blsK (AAP03125.1): hypothetical protein BlsK
- blsL (AAP03126.1): putative leucyldemethylblasticidin S guanidino methyltransferase
- blsM (AAP03127.1): putative (deoxy)cytidine deoxyribosyltransferase
- blsN (AAP03128.1): conserved hypothetical protein

References: PMID 12964155